(S)-methylmalonyl-CoA(5-)
Type: small molecule
Organism: Homo sapiens
Identifier: CHEBI:57327

Targets:
1. (S)-methylmalonyl-CoA(5-) (small molecule) up-regulates the quantity of succinyl-CoA(5-) (small molecule) as its precursor. PMID 1978672